Organism: Arabidopsis thaliana
Source: AraCyc PMN 17

Steps:
1. a jasmonate + L-leucine + ATP => a jasmonoyl-L-leucine + AMP + pyrophosphate (EC 6.3.2.52)
   no enzyme is linked to this step in the database
2. a jasmonate + L-valine + ATP => a jasmonoyl-L-valine + AMP + pyrophosphate (EC 6.3.2.52)
   no enzyme is linked to this step in the database
3. a jasmonate + L-isoleucine + ATP => a jasmonoyl-L-isoleucine + AMP + pyrophosphate (EC 6.3.2.52)
   enzyme: jasmonyl-isoleucine synthetase, encoded by AT2G46370; evidence: PMID 12084835, 17637677, 15258265, 17291501, 19349968, 18247047. Note: JAR1 is a jasmonate:amino acid transferase that plays an important role in jasmonic acid metabolism and jasmonic acid signaling in Arabidopsis thaliana [PMID 15258265, 17291501, 18247047]. It is structurally related to the acyl adenylate-forming firefly luciferase superfamily of enzymes and it has adenylation activity in vitro[PMID 12084835]. In vivo, JAR1 appears to be primarily involved in the production of a jasmonoyl-L-isoleucine (JA-Ile). This compound has been shown to be an active form of jasmonic acid that promotes the interaction between COI1 (an F-box) protein and the JAZ1 repressor protein in Arabidopsis thaliana. In this manner, JA-Ile is believed to help destabilize the JAZ1 repressor and thereby promote JA-responsive transcription [PMID 17637677]. In vitro, JAR1 can catalyze the addition of many different amino acids to jasmonate [PMID 15258265, 17291501, 18247047]. A few of these JA-amino acid conjugates have been identified in Arabidopsis thaliana, including JA-Val, JA-Leu, JA-Phe, and JA-ACC, but their levels do not change in a jar1 mutant suggesting that other enzymes must catalyze the formation of these products in vivo [PMID 15258265]. In vitro analyses of JAR1 show that its Km for isoleucine (0.03 mM), is more than 60-fold lower than its Km for leucine (1.93 mM), phenylalanine (1.84 mM), and valine (2.49 mM) and provide an explanation for the in vivo production of JA-Ile by this enzyme. In addition, although JAR1 can act on (+)-jasmonate and OPC-4 (3-oxo-2-(2Z-pentenyl)-cyclopentane-1-butyric acid) in vitro, it shows the highest rate of activity with (-)-jasmonate[PMID 15258265]. 12-OH-jasmonyl-isoleucine, another JA conjugate identified in Arabidopsis thaliana, can also be formed in vitro by JAR1 but the physiological significance of this reaction is unknown [PMID 17291501]. There is increasing evidence that different stereoisomers of JA-Ile have very different biological activities. For example, initial studies suggested that (-)-JA-Ile was a biologically active phytohormone [PMID 17291501]. However, later work shows that (+)-7-epi-jasmonoyl-L-isoleucine is the biologically active form of the compound [PMID 19349968]. This compound exists at low levels in most commercial preparations of (-)-jasmonoyl-L-isoleucine and may explain the observed biologically activity originally associated with the (-)-JA-Ile stereoisomer. A pure preparation of (-)-JA-Ile does does not promote JAZ/COI1 binding in vitro [PMID 19349968]. Interestingly, the biologically active form, (+)-7-epi-jasmonoyl-L-isoleucine, more closely resembles the potent bacterial phytotoxin coronatine than (-)-jasmonoyl-L-isoleucine does [PMID 19349968, 19377448]. More work will be needed to determine whether JAR1 acts on (+)-7-epi-jasmonate to generate (+)-7-epi-jasmonoyl-L-isoleucine or whether this arises from the spontaneous epimerization of (-)-jasmonoyl-L-isoleucine after it has been synthesized by JAR1. Several jar1 mutants have been identified and studied [PMID 12084835, 18247047, 15258265]. These mutants demonstrate that JAR1 activity is required for wounding responses [PMID 18247047], protection against ozone damage, resistance to fungi and pathogens, and other jasmonate-related responses (see references in [PMID 15258265]). Outside of the realm of jasmonate metabolism, JAR1 can also promote the formation of pA4 (adenosine tetraphosphate) from tripolyphosphate (triphosphate) and ATP in vitro. It therefore remains possible that JAR1 could affect the pools of uncommon nucleoside polyphosphates present in Arabidopsis plants, but, no in vivo confirmation of this activity has been reported to date [PMID 17291501].
   enzyme: jasmonoyl--L-amino acid ligase, encoded by AT4G03400
   follows step 1
4. a jasmonate + L-glutamine + ATP => a jasmonoyl-glutamine + AMP + pyrophosphate (EC 6.3.2.52)
   no enzyme is linked to this step in the database
   follows step 1, 2

Genes (2): JAR1, DFL2

Pathway name: jasmonoyl-amino acid conjugates biosynthesis II

Identifier: PWY-6233
Pathway class: Jasmonate Biosynthesis
Part of: superpathway of jasmonoyl-amino acid conjugates biosynthesis
Linked pathways: a jasmonate -> jasmonic acid biosynthesis; (-)-jasmonate -> jasmonic acid biosynthesis
References: PMID 17513307, 18812165, 9315685, 18458331, 17637677, 19349968, 17085687, 18065562, 9733548, 9141491

Summary:
Supporting evidence for this pathway in Arabidopsis thaliana col: This pathway is on the list of Accept-If-Predicted Pathways (AIPP) generated for the COMET project, which includes pathways that are present widely throughout the plant kingdom. The AIPP list contains pathways that are automatically accepted if they are predicted for any plant species database. However, AIPP pathways are not automatically imported into databases if they are not predicted by the Pathologic program. Summary from MetaCyc: General Background Jasmonates (JA) are an important class of compounds, related to (-)-jasmonate, found throughout the plant kingdom as well as in fungi [PMID 17513307]. They participate in a number of biological processes including resistance to herbivores and some pathogens, protection against ozone, senescence, and reproductive development (reviewed in [PMID 19025383, 17513307]). Many different jasmonate precursors and jasmonate derivatives have biological activity, including jasmonoyl-amino acid conjugates. Different species may have a different array of JA-amino acid conjugates, and the biological activity of each compound may differ between species. For example, jasmonoyl-L-isoleucine (JA-Ile) has been shown to have biological activity in a number of different plants, including Arabidopsis thaliana [PMID 15258265, 18247047], Nicotiana attenuata [PMID 17273867, 17085687], Achyranthes bidentata [PMID 18812165], Hordeum vulgare (barley) [PMID 9315685], Solanum lycopersicum (tomato) [PMID 18458331], Oryza sativa (rice) [PMID 9013895], and others. In Arabidopsis thaliana, jasmoonyl-L-isoleucine promotes the interaction between the COI1 protein (Coronatine-insensitive protein 1) and the TIFY10A (JAZ1) repressor protein. In this manner, JA-Ile is believed to help destabilize the JAZ1 repressor and thereby promote JA-responsive transcription [PMID 17637677]. COI1 and JAZ1 homologs have been found in other plants, such as tomato, where they also bind in a JA-Ile-dependent manner [PMID 18458331], indicating that JA-Ile might have a similar function in other plant species. However, this is not a universal phenomenon. For example, a treatment of 100 uM JA-Ile fails to stimulate JA-responsive emissions of volatile sesquiterpenes in Persicaria longiseta, a weed commonly found in Japan. Other differences in biological activity have been observed across species for many other conjugates including jasmonoyl-1-aminocyclopropane-1 carboxylate (JA-ACC), jasmonoyl-L-leucine (JA-leucine), and jasmoonyl-L-valine (JA-valine). Jasmonates are found in nature in two isomeric forms, which can have very different biological effects. For example, the biologically active form of jasmonoyl-L-isoleucine is (+)-7-epi-jasmonoyl-L-isoleucine, while (-)-jasmonoyl-L-isoleucine does not promote JAZ1/COI1 binding in vitro [PMID 19349968]. Initial studies actually suggested that (-)-jasmonoyl-L-isoleucine was a biologically active phytohormone [PMID 17291501], but it is now believed that this was due to impure preparations that contained small amounts of (+)-7-epi-jasmonoyl-L-isoleucine. About This Pathway In Nicotiana attenuata, jasmonate signaling is an important part of the response to herbivory [PMID 17513307]. The level of JA as well as jasmonoyl-L-isoleucine, jasmonoyl-L-leucine, jasmonoyl-L-valine, and jasmonoyl-L-glutamine all rise in response to wounding and treatment with oral secretions from the herbivorous tobacco hornworm Manduca sexta. On the other hand, JA-Trp, JA-Met, and jasmonoyl-1-aminocyclopropane-1 carboxylate have not been detected in this species [PMID 17513307]. jasmonoyl-L-isoleucine is involved in herbivore resistance [PMID 17085687], but jasmonoyl-L-valine and jasmonoyl-L-leucine do not appear to stimulate herbivore defense responses [PMID 18065562]. It is unclear whether these are storage forms of JA or catabolic intermediates. Another important phytohormone, (indol-3-yl)acetate (IAA), can be conjugated with several amino acids, as shown in indole-3-acetate inactivation VIII. Some of these compounds, such as (indol-3-yl)acetyl-L-aspartate, are targeted for further breakdown ([PMID 9733548] while others, such as, (indol-3-yl)acetyl-L-alanine, may serve as storage forms. A family of amidohydrolases can release free, active IAA from some of these "storage" IAA conjugates [PMID 7792259, 10072397]. To date, no corresponding JA-amidohydrolases were identified in plants, although an enzyme that can catalyze this activity has been detected in the fungus Lasiodiplodia theobromae [PMID 9141491]. Further work will be required to determine the metabolic and functional fate of the "inactive" JA-amino acid conjugates identified in Nicotiana attenuata. Two enzymes that catalyze the conjugation of JA with amino acids, encoded by G-11278 and G-11279, have been characterized from Nicotiana attenuata. Reduced levels of their transcripts lead to lower levels of JA-Ile, JA-Leu, and JA-Val, suggesting that the in vivo synthesis of these compounds requires these enzymes. JA-Gln levels are not affected in these mutants, indicating that at least one other enzyme capable of generating jasmonyl-amino acid conjugates exists in this species [PMID 17273867, 17085687].
